The proposed synthesis pathway of PUFA in T
Identification of Fatty Acid Desaturase 6 in Golden Pompano Trachinotus Ovatus (Linnaeus 1758) and Its Regulation by the PPARαb Transcription Factor. Ke-Cheng Zhu, et al. Int J Mol Sci. 2019 Jan;20(1):23. PMC6337163, F9

The proposed synthesis pathway of PUFA in T. ovatus. Red arrows represent the pathway confirmed in T. ovatus [], blue arrows indicate the pathway confirmed in other marine fish [,,].
